Curated chemical-gene interactions, Comparative Toxicogenomics Database
Organism: Equus caballus

The compound results in decreased activity of protein:
- BCHE (PMID 8961166)

Compound: profadol (MeSH C073329)
